Complex: Non-canonical polycomb repressive complex 1.5, RING1-RYBP-CKIIA1 variant
Organism: Homo sapiens
Complex Portal accession: CPX-7583
Also called: Non-canonical PRC1 complex; ncPRC1.5 complex

Acts as a transcriptional activator. Lacks ubiquitin ligase activity potentially due to phosphorylation by casein kinase 2. The neuronal transcription factor AUTS2, recruits the EP300 transcriptional co-activator to promote gene activation.

Properties: The RING1 and PCGF component associate through extensive contacts between partially hydrophilic surfaces of their RING fingers, forming a heterodimeric RING ubiquitin ligase.

Gene Ontology: chromatin (GO:0000785); heterochromatin formation (GO:0031507); PRC1 complex (GO:0035102); positive regulation of DNA-templated transcription (GO:0045893)

Components:
1. the complex Casein kinase II complex, CSNK2A1 variant (CPX-914)
2. RING1 (E3 ubiquitin-protein ligase RING1, UniProt Q06587)
3. PCGF5 (Polycomb group RING finger protein 5, UniProt Q86SE9)
4. RYBP (RING1 and YY1-binding protein, UniProt Q8N488)
5. AUTS2 (Autism susceptibility gene 2 protein, UniProt Q8WXX7)

All protein subunits: AUTS2, CSNK2A1, CSNK2B, PCGF5, RING1, RYBP
EC: 2.3.2.27
Rhea reactions: RHEA:17989, RHEA:46608
Evidence: biological system reconstruction evidence based on inference from background scientific knowledge used in manual assertion (ECO:0005547)
References: PMID 22325352, PMID 33202645, PMID 35431798, PMID 25519132